Left side:
- N-acetyl-L-phenylalanine [N-acetyl-L-phenylalaninate]: CHEBI:57702; formula C11H12NO3, charge -1; SMILES CC(=O)N[C@@H](Cc1ccccc1)C(=O)[O-]
- H2O [water]: CHEBI:15377; formula H2O, charge 0; SMILES O
Right side:
- L-phenylalanine [L-phenylalanine zwitterion]: CHEBI:58095; formula C9H11NO2, charge 0; SMILES [NH3+][C@@H](Cc1ccccc1)C(=O)[O-]
- acetate: CHEBI:30089; formula C2H3O2, charge -1; SMILES CC(=O)[O-]
Reaction SMILES (left to right): CC(=O)N[C@@H](CC1=CC=CC=C1)C(=O)[O-].[H]O[H]>>[NH3+][C@@H](CC1=CC=CC=C1)C(=O)[O-].CC(=O)[O-]
Status: approved, chemically balanced.

Enzymes curated in Swiss-Prot (3 proteins, 3 organisms):
- Mus musculus (Mouse): Acy3, N-acyl-aromatic-L-amino acid amidohydrolase (carboxylate-forming) (Q91XE4; experimental; PMID:14656720, PMID:17012540)
- Homo sapiens (Human): ACY3, N-acyl-aromatic-L-amino acid amidohydrolase (carboxylate-forming) (Q96HD9; by similarity)
- Rattus norvegicus (Rat): Acy3, N-acyl-aromatic-L-amino acid amidohydrolase (carboxylate-forming) (Q5M876; by similarity)

Literature: PMID:17012540, PMID:14656720

These participants make up RHEA:54188: N-acetyl-L-phenylalanine + H2O = L-phenylalanine + acetate
Gene Ontology function: GO:0004046 aminoacylase activity
Specific form of: an N-acyl-aromatic L-alpha-amino acid + H2O = an aromatic L-alpha-amino acid + a carboxylate (RHEA:54184)
